cathepsin 7
KEGG ortholog K28737
Symbol: CTS7
EC: 3.4.22.-
